Reaction: CoA nucleotidohydrolase
KEGG reaction R10747

Equation:
CoA + H2O <=> Pantetheine 4'-phosphate + Adenosine 3',5'-bisphosphate

Compounds:
H2O (C00001, H2O)
CoA (C00010, C21H36N7O16P3S)
Adenosine 3',5'-bisphosphate (C00054, C10H15N5O10P2)
Pantetheine 4'-phosphate (C01134, C11H23N2O7PS)

Substrate-product pairs:
CoA / Adenosine 3',5'-bisphosphate (RC00002)
CoA / Pantetheine 4'-phosphate (RC00002)

Pathways:
Carbapenem biosynthesis (map00332)
Biosynthesis of secondary metabolites (map01110)

Enzymes:
coenzyme A diphosphatase (EC 3.6.1.77)
(EC 3.6.1.-)

Orthologs:
peroxisomal coenzyme A diphosphatase NUDT7 (NUDT7, K17879): human NUDT7
coenzyme A diphosphatase (thnR, K18568)

Cross-references:
RHEA: 64991
